sergliflozin
organism not stated, Comparative Toxicogenomics Database, MeSH C516973

Sergliflozin results in decreased activity of protein:
- SLC5A2 (PMID 21449606)
